Organism: Caenorhabditis elegans

Receptors in cell-cell communication lists:
- glp-1 (Protein glp-1): listed by Armingol 2022; Notch signaling; membrane-bound; DLL to Notch; literature supported
- lin-12 (Protein lin-12): listed by Armingol 2022; Notch signaling; membrane-bound; DLL to Notch; literature supported

Ligand: dsl-2